# ACO2, 1-aminocyclopropane-1-carboxylate oxidase 2 (Arabidopsis thaliana)

Lipid-related gene in the LIPID MAPS Proteome Database (LMP009657). Gene ID 842536. UniProt Q41931.

Synonyms: ACC OXIDASE; ACC oxidase 2; ACO2; ATACO2; F24O1.40; F24O1_40
Alternate names: 1-aminocyclopropane-1-carboxylate oxidase 2
EC Number: 1.14.17.4
Summary: Encodes a protein similar to 1-aminocyclopropane-1-carboxylic oxidase (ACC oxidase). Expression of the AtACO2 transcripts is affected by ethylene.
Catalytic Activity: 1-aminocyclopropane-1-carboxylate + ascorbate + O(2) = ethylene + cyanide + dehydroascorbate + CO(2) + 2 H(2)O.
Cofactor: Name=Fe(2+); Xref=ChEBI:CHEBI:29033; Evidence={ECO:0000255 PROSITE-ProRule:PRU00805, ECO:0000269 PubMed:20018591}; Name=Cu(2+); Xref=ChEBI:CHEBI:29036; Evidence={ECO:0000255 PROSITE-ProRule:PRU00805, ECO:0000269 PubMed:20018591}; Note=Binds 1 Fe(2+) ion per subunit. Can also bind Cu(2+) ions. {ECO:0000255 PROSITE-ProRule:PRU00805, ECO:0000269 PubMed:20018591};
Disruption Phenotype: Impaired in the 1-aminocyclopropane-1- carboxylic acid (ACC)-mediated reversion of the ABA-induced inhibition of seed germination. {ECO:0000269 PubMed:20023197}.
Function: Enzyme involved in the ethylene biosynthesis. Required to mediate the 1-aminocyclopropane-1-carboxylic acid (ACC)- mediated reversion of the ABA-induced inhibition of seed germination via endosperm rupture. May promote stem elongation by maximizing the extensibility cells, possibly by activating ethylene biosynthesis, in response to very-long-chain fatty acids (VLCFAs C20:0 to C30:0). {ECO:0000269 PubMed:17993622, ECO:0000269 PubMed:20023197}.
Induction: Upon iron deprivation. Induced by ethylene, particularly in root tips and hooks of ethiolated seedlings. Promoted by ozone O(3). Accumulates in response to very-long-chain fatty acids (VLCFAs C20:0 to C30:0). Induced in roots by nitric oxide (NO). {ECO:0000269 PubMed:10409511, ECO:0000269 PubMed:15272873, ECO:0000269 PubMed:15728341, ECO:0000269 PubMed:16920797, ECO:0000269 PubMed:17993622, ECO:0000269 PubMed:20627899, ECO:0000269 PubMed:21316254}.
Pathway: Alkene biosynthesis; ethylene biosynthesis via S- adenosyl-L-methionine; ethylene from S-adenosyl-L-methionine: step 2/2.
Similarity: Belongs to the iron/ascorbate-dependent oxidoreductase family. {ECO:0000305}.
Similarity: Contains 1 Fe2OG dioxygenase domain. {ECO:0000255 PROSITE-ProRule:PRU00805}.
Tissue Specificity: Expressed in vegetative tissues. Constitutively expressed in leaves and blades. In ethylene exposed etiolated seedlings, localized in cells at the outer side of the exaggerated hook in an ethylene-dependent manner and following an ethylene sensitive pattern. Also detected in the root tip when treated by ethylene. {ECO:0000269 PubMed:10409511, ECO:0000269 PubMed:12972669, ECO:0000269 PubMed:17993622}.
KEGG pathways: Biosynthesis of secondary metabolites; Cysteine and methionine metabolism; Metabolic pathways
GO function: 1-aminocyclopropane-1-carboxylate oxidase activity (ISS); L-ascorbic acid binding (IEA); copper ion binding (IDA); oxidoreductase activity, acting on paired donors, with incorporation or reduction of molecular oxygen, 2-oxoglutarate as one donor, and incorporation of one atom each of oxygen into both donors (IEA)
GO process: cellular response to fatty acid (IEP); cellular response to iron ion (IEP); cellular response to nitric oxide (IEP); defense response (IEA); detection of ethylene stimulus (IDA); ethylene biosynthetic process (TAS); positive regulation of seed germination (IMP); response to cytokinin (IDA); response to salt stress (IEP)
GO component: Golgi apparatus (IDA); cell wall (IDA); cytosol (IDA); endoplasmic reticulum (IDA); plasma membrane (IDA); plasmodesma (IDA)
Domains: Isopenicillin N synthase-like; Non-haem dioxygenase N-terminal domain; Oxoglutarate/iron-dependent dioxygenase